Human-GEM: Fatty acid metabolism
Organism: Homo sapiens
44 reactions and 10 genes.

1. mead acid (omega-1)-hydroxylase (MAR20021), EC 1.14.14.1
   H+ + mead acid + NADPH + O2 -> H2O + NADP+ + 19-hydroxy-(5Z,8Z,11Z)-eicosatrienoate  (endoplasmic reticulum)
   Genes: CYP2E1
   Evidence: PMID 18577768
   Rhea 50076; MetaNetX MNXR169432

2. eicosapentaenoate (omega-1)-hydroxylase (MAR20023), EC 1.14.14.1
   EPA + H+ + NADPH + O2 -> H2O + NADP+ + 19-hydroxy-(5Z,8Z,11Z,14Z,17Z)-eicosapentaenoate  (endoplasmic reticulum)
   Genes: CYP2E1
   Evidence: PMID 18577768
   Rhea 39787; MetaNetX MNXR167706

3. docosahexaenoate (omega-1)-hydroxylase (MAR20025), EC 1.14.14.1
   DHA + H+ + NADPH + O2 -> H2O + NADP+ + 21-hydroxy-(4Z,7Z,10Z,13Z,16Z,19Z)-docosahexaenoate  (endoplasmic reticulum)
   Genes: CYP2E1
   Evidence: PMID 18577768
   Rhea 50088; MetaNetX MNXR169433

4. laurate (omega-1)-hydroxylase (MAR20027), EC 1.14.14.1
   H+ + lauric acid + NADPH + O2 -> H2O + NADP+ + 11-hydroxydodecanoate  (endoplasmic reticulum)
   Genes: CYP2E1
   Evidence: PMID 10553002
   Rhea 39751; MetaNetX MNXR167698

5. long-chain-aldehyde dehydrogenase (hexadecenal) (MAR20046), EC 1.2.1.3
   H2O + hexadecenal + NAD+ -> 2 H+ + NADH + (E)-hexadec-2-enoate  (endoplasmic reticulum)
   Genes: ALDH3A2
   Rhea 36135; MetaNetX MNXR120270

6. long-chain-aldehyde dehydrogenase (hexadecenal) (MAR20047), EC 1.2.1.3
   H2O + hexadecenal + NAD+ -> 2 H+ + NADH + (E)-hexadec-2-enoate  (cytosol)
   Genes: ALDH3A2
   Rhea 36135; MetaNetX MNXR120270

7. long-chain-aldehyde dehydrogenase (palmitate) (MAR20048), EC 1.2.1.48
   2 H+ + NADH + palmitate -> H2O + hexadecanal + NAD+  (endoplasmic reticulum)
   Genes: ALDH3A2
   Rhea 33739; KEGG R01704; MetaNetX MNXR95739

8. long-chain-aldehyde dehydrogenase (22-oxodocosanoate) (MAR20049), EC 1.2.1.-
   H2O + NAD+ + 22-oxodocosanoate -> 2 H+ + NADH + docosanedioic acid  (endoplasmic reticulum)
   Genes: ALDH3A2
   Rhea 39015; MetaNetX MNXR167567

9. long-chain-aldehyde dehydrogenase (22-oxodocosanoate) (MAR20050), EC 1.2.1.-
   H2O + NAD+ + 22-oxodocosanoate -> 2 H+ + NADH + docosanedioic acid  (cytosol)
   Genes: ALDH3A2
   Rhea 39015; MetaNetX MNXR167567

10. long-chain-aldehyde dehydrogenase (2(S)-pristanal) (MAR20051), EC 1.2.1.48
   2(S)-pristanal + H2O + NAD+ -> 2 H+ + NADH + (2S)-pristanic acid  (endoplasmic reticulum)
   Genes: ALDH3A2
   Rhea 44016; MetaNetX MNXR95747

11. long-chain-aldehyde dehydrogenase (octadecanal) (MAR20053), EC 1.2.1.48
   H2O + NAD+ + octadecanal -> 2 H+ + NADH + stearate  (endoplasmic reticulum)
   Genes: ALDH3A2
   Rhea 44020; MetaNetX MNXR95741

12. long-chain-aldehyde dehydrogenase (octadecanal) (MAR20054), EC 1.2.1.48
   H2O + NAD+ + octadecanal -> 2 H+ + NADH + stearate  (cytosol)
   Genes: ALDH3A2
   Rhea 44020; MetaNetX MNXR95741

13. long-chain-aldehyde dehydrogenase (lauric acid) (MAR20055), EC 1.2.1.3, 1.2.1.48, 1.2.1.5
   2 H+ + lauric acid + NADH -> H2O + NAD+ + dodecanal  (endoplasmic reticulum)
   Genes: ALDH3A2
   Rhea 44168; MetaNetX MNXR95735

14. long-chain-aldehyde dehydrogenase (decanal) (MAR20057), EC 1.2.1.3, 1.2.1.48, 1.2.1.5
   H2O + NAD+ + decanal -> decanoic acid + 2 H+ + NADH  (endoplasmic reticulum)
   Genes: ALDH3A2
   Rhea 44104; MetaNetX MNXR95733

15. long-chain-aldehyde dehydrogenase (decanal) (MAR20058), EC 1.2.1.3, 1.2.1.48, 1.2.1.5
   H2O + NAD+ + decanal -> decanoic acid + 2 H+ + NADH  (cytosol)
   Genes: ALDH3A2
   Rhea 44104; MetaNetX MNXR95733

16. long-chain-aldehyde dehydrogenase (tetradecanal) (MAR20059), EC 1.2.1.48, 1.2.1.5
   H2O + NAD+ + tetradecanal -> 2 H+ + myristic acid + NADH  (endoplasmic reticulum)
   Genes: ALDH3A2
   Rhea 44172; MetaNetX MNXR95737

17. myristate (omega-1)-hydroxylase (MAR20029), EC 1.14.14.1
   H+ + myristic acid + NADPH + O2 -> H2O + NADP+ + 13-hydroxytetradecanoate  (endoplasmic reticulum)
   Genes: CYP2E1
   Evidence: PMID 10553002
   Rhea 50096; MetaNetX MNXR169435

18. long-chain-aldehyde dehydrogenase (tetradecanal) (MAR20060), EC 1.2.1.48, 1.2.1.5
   H2O + NAD+ + tetradecanal -> 2 H+ + myristic acid + NADH  (cytosol)
   Genes: ALDH3A2
   Rhea 44172; MetaNetX MNXR95737

19. aldehyde dehydrogenase (NAD(+)) (heptanal) (MAR20062), EC 1.2.1.3, 1.2.1.5
   H2O + NAD+ + heptanal -> 2 H+ + heptylic acid + NADH  (endoplasmic reticulum)
   Genes: ALDH3A2
   Rhea 44108; MetaNetX MNXR95759

20. aldehyde dehydrogenase (NAD(+)) (heptanal) (MAR20063), EC 1.2.1.3, 1.2.1.5
   H2O + NAD+ + heptanal -> 2 H+ + heptylic acid + NADH  (cytosol)
   Genes: ALDH3A2
   Rhea 44108; MetaNetX MNXR95759

21. alcohol dehydrogenase (all-trans-4-hydroxyretinol) (MAR20067), EC 1.1.1.1
   NAD+ + all-trans-4-hydroxyretinol -> H+ + NADH + all-trans-4-hydroxyretinal  (cytosol)
   Genes: ADH1B
   Rhea 55936; MetaNetX MNXR197320

22. ceramidase (N-(5Z,8Z,11Z,14Z-eicosatetraenoyl)-sphinganine) (MAR20073), EC 3.5.1.23
   H2O + N-(5Z,8Z,11Z,14Z-eicosatetraenoyl)-sphinganine -> arachidonate + sphinganine  (endoplasmic reticulum)
   Genes: ACER3
   Rhea 45376; MetaNetX MNXR168658

23. ceramidase (N-(5Z,8Z,11Z,14Z-eicosatetraenoyl)-sphinganine) (MAR20074), EC 3.5.1.23
   H2O + N-(5Z,8Z,11Z,14Z-eicosatetraenoyl)-sphinganine -> arachidonate + sphinganine  (Golgi apparatus)
   Genes: ACER3
   Rhea 45376; MetaNetX MNXR168658

24. ceramidase (N-(5Z,8Z,11Z,14Z-eicosatetraenoyl)-(4R)-hydroxysphinganine) (MAR20075), EC 3.5.1.23
   H2O + N-(5Z,8Z,11Z,14Z-eicosatetraenoyl)-(4R)-hydroxysphinganine -> arachidonate + phytosphingosine  (endoplasmic reticulum)
   Genes: ACER3
   Rhea 45380; MetaNetX MNXR168659

25. ceramidase (N-(5Z,8Z,11Z,14Z-eicosatetraenoyl)-(4R)-hydroxysphinganine) (MAR20076), EC 3.5.1.23
   H2O + N-(5Z,8Z,11Z,14Z-eicosatetraenoyl)-(4R)-hydroxysphinganine -> arachidonate + phytosphingosine  (Golgi apparatus)
   Genes: ACER3
   Rhea 45380; MetaNetX MNXR168659

26. ceramidase (N-(11Z-eicosenoyl)-sphing-4-enine) (MAR20077), EC 3.5.1.23
   H2O + N-(11Z-eicosenoyl)-sphing-4-enine -> cis-gondoic acid + sphingosine  (endoplasmic reticulum)
   Genes: ACER3
   Rhea 45356; MetaNetX MNXR168653

27. ceramidase (N-(11Z-eicosenoyl)-sphing-4-enine) (MAR20078), EC 3.5.1.23
   H2O + N-(11Z-eicosenoyl)-sphing-4-enine -> cis-gondoic acid + sphingosine  (Golgi apparatus)
   Genes: ACER3
   Rhea 45356; MetaNetX MNXR168653

28. ceramidase (N-(11Z-eicosenoyl)-sphinganine) (MAR20079), EC 3.5.1.23
   H2O + N-(11Z-eicosenoyl)-sphinganine -> cis-gondoic acid + sphinganine  (endoplasmic reticulum)
   Genes: ACER3
   Rhea 45360; MetaNetX MNXR168654

29. ceramidase (N-(11Z-eicosenoyl)-sphinganine) (MAR20080), EC 3.5.1.23
   H2O + N-(11Z-eicosenoyl)-sphinganine -> cis-gondoic acid + sphinganine  (Golgi apparatus)
   Genes: ACER3
   Rhea 45360; MetaNetX MNXR168654

30. ceramidase (N-(11Z-eicosenoyl)-(4R)-hydroxysphinganine) (MAR20081), EC 3.5.1.23
   H2O + N-(11Z-eicosenoyl)-(4R)-hydroxysphinganine -> cis-gondoic acid + phytosphingosine  (endoplasmic reticulum)
   Genes: ACER3
   Rhea 45364; MetaNetX MNXR168655

31. ceramidase (N-(11Z-eicosenoyl)-(4R)-hydroxysphinganine) (MAR20082), EC 3.5.1.23
   H2O + N-(11Z-eicosenoyl)-(4R)-hydroxysphinganine -> cis-gondoic acid + phytosphingosine  (Golgi apparatus)
   Genes: ACER3
   Rhea 45364; MetaNetX MNXR168655

32. ceramidase (N-(9Z-octadecenoyl)-sphing-4-enine) (MAR20083), EC 3.5.1.23
   H2O + N-(9Z-octadecenoyl)-sphing-4-enine -> oleate + sphingosine  (endoplasmic reticulum)
   Genes: ACER3
   Rhea 41299; MetaNetX MNXR167977

33. ceramidase (N-(9Z-octadecenoyl)-sphing-4-enine) (MAR20084), EC 3.5.1.23
   H2O + N-(9Z-octadecenoyl)-sphing-4-enine -> oleate + sphingosine  (Golgi apparatus)
   Genes: ACER3
   Rhea 41299; MetaNetX MNXR167977

34. ceramidase (N-(9Z-octadecenoyl)-sphinganine) (MAR20085), EC 3.5.1.23
   H2O + N-(9Z-octadecenoyl)-sphinganine -> oleate + sphinganine  (endoplasmic reticulum)
   Genes: ACER3
   Rhea 45372; MetaNetX MNXR168657

35. ceramidase (N-(9Z-octadecenoyl)-sphinganine) (MAR20086), EC 3.5.1.23
   H2O + N-(9Z-octadecenoyl)-sphinganine -> oleate + sphinganine  (Golgi apparatus)
   Genes: ACER3
   Rhea 45372; MetaNetX MNXR168657

36. ceramidase (N-(9Z-octadecenoyl)-(4R)-hydroxysphinganine) (MAR20087), EC 3.5.1.23
   H2O + N-(9Z-octadecenoyl)-(4R)-hydroxysphinganine -> oleate + phytosphingosine  (endoplasmic reticulum)
   Genes: ACER3
   Rhea 45368; MetaNetX MNXR168656

37. ceramidase (N-(9Z-octadecenoyl)-(4R)-hydroxysphinganine) (MAR20088), EC 3.5.1.23
   H2O + N-(9Z-octadecenoyl)-(4R)-hydroxysphinganine -> oleate + phytosphingosine  (Golgi apparatus)
   Genes: ACER3
   Rhea 45368; MetaNetX MNXR168656

38. N-(long-chain-acyl)ethanolamine deacylase (Palmitoylethanolamide) (MAR20093), EC 3.5.1.60, 3.5.1.99
   H2O + Palmitoylethanolamide -> ethanolamine + palmitate  (cytosol)
   Genes: NAAA
   Rhea 45064; MetaNetX MNXR168605

39. long-chain-aldehyde dehydrogenase (palmitate) (MAR20016), EC 1.2.1.48
   2 H+ + NADH + palmitate -> H2O + hexadecanal + NAD+  (cytosol)
   Genes: ALDH3B2 or ALDH3B1 or ALDH3A2
   Rhea 33739; KEGG R01704; MetaNetX MNXR95739

40. N-(long-chain-acyl)ethanolamine deacylase (C12:0-Ethanolamide, Didecanoyl Ethanolamide) (MAR20094), EC 3.5.1.99
   H2O + C12:0-Ethanolamide, Didecanoyl Ethanolamide -> ethanolamine + lauric acid  (cytosol)
   Genes: NAAA
   Rhea 45456; MetaNetX MNXR168677

41. long-chain-aldehyde dehydrogenase (lauric acid) (MAR20056), EC 1.2.1.3, 1.2.1.48, 1.2.1.5
   2 H+ + lauric acid + NADH -> H2O + NAD+ + dodecanal  (cytosol)
   Genes: ALDH3A2
   Rhea 44168; MetaNetX MNXR95735

42. N-(long-chain-acyl)ethanolamine deacylase (C14:0-Ethanolamide, Tetradecanoyl Ethanolamide) (MAR20095), EC 3.5.1.99
   H2O + C14:0-Ethanolamide, Tetradecanoyl Ethanolamide -> ethanolamine + myristic acid  (cytosol)
   Genes: NAAA
   Rhea 45452; MetaNetX MNXR168676

43. ceramidase (N-hexadecanoylsphing-4-enine) (MAR20096), EC 3.5.1.23
   H2O + N-hexadecanoylsphing-4-enine -> palmitate + sphingosine  (cytosol)
   Genes: ASAH1 or NAAA or ACER2 or ASAH2
   Rhea 38891; MetaNetX MNXR197296

44. ceramidase (N-dodecanoylsphing-4-enine) (MAR20097), EC 3.5.1.23
   H2O + N-dodecanoylsphing-4-enine -> lauric acid + sphingosine  (cytosol)
   Genes: ASAH1 or NAAA or ACER2 or ASAH2
   Rhea 41291; MetaNetX MNXR197268